Relations between molecules in a Homo sapiens pathway from PathBank.
Pathway Commons derived these pairs by rule from the database's reactions. Any PMIDs belong to those reactions, and may not test the pair.

- REN catalyses a step that precedes the step catalysed by ACE.
- Angiotensin I is consumed under control of ACE.
- Angiotensin I is used to produce Ile(5)-angiotensin II.
- enalapril is used to produce enalaprilat dihydrate.
- ACE controls production of Ile(5)-angiotensin II.
- REN controls production of Angiotensin I.

Genes (2): ACE, REN
Small molecules (4): Angiotensin I; Ile(5)-angiotensin II; enalapril; enalaprilat dihydrate

Pathway: Enalapril Action Pathway